1,2-Dimethylhydrazine (part 10 of 21)
Mus musculus, Comparative Toxicogenomics Database, MeSH D019813

- Folic Acid inhibits the reaction [1,2-Dimethylhydrazine results in increased expression of ID3 mRNA] (PMID 22206623)
- [1,2-Dimethylhydrazine co-treated with Folic Acid] results in decreased expression of IDE mRNA (PMID 22206623)
- [1,2-Dimethylhydrazine co-treated with Folic Acid] results in decreased expression of IDH1 mRNA (PMID 22206623)
- [1,2-Dimethylhydrazine co-treated with Folic Acid] results in increased expression of IDH2 mRNA (PMID 22206623)
- [1,2-Dimethylhydrazine co-treated with Folic Acid] results in decreased expression of IDH3A mRNA (PMID 22206623)
- [1,2-Dimethylhydrazine co-treated with Folic Acid] results in decreased expression of IDH3B mRNA (PMID 22206623)
- [1,2-Dimethylhydrazine co-treated with Folic Acid] results in decreased expression of IDH3G mRNA (PMID 22206623)
- Folic Acid inhibits the reaction [1,2-Dimethylhydrazine results in decreased expression of IDI1 mRNA] (PMID 22206623)
- [1,2-Dimethylhydrazine co-treated with Folic Acid] results in decreased expression of IDNK mRNA (PMID 22206623)
- [1,2-Dimethylhydrazine co-treated with Folic Acid] results in increased expression of IDUA mRNA (PMID 22206623)
- [1,2-Dimethylhydrazine co-treated with Folic Acid] results in decreased expression of IER3IP1 mRNA (PMID 22206623)
- [1,2-Dimethylhydrazine co-treated with Folic Acid] results in decreased expression of IFI202B mRNA (PMID 22206623)
- [1,2-Dimethylhydrazine co-treated with Folic Acid] results in increased expression of IFI204 mRNA (PMID 22206623)
- [1,2-Dimethylhydrazine co-treated with Folic Acid] results in decreased expression of IFI27 mRNA (PMID 22206623)
- Folic Acid inhibits the reaction [1,2-Dimethylhydrazine results in increased expression of IFI27L2A mRNA] (PMID 22206623)
- [1,2-Dimethylhydrazine co-treated with Folic Acid] results in decreased expression of IFI30 mRNA (PMID 22206623)
- Folic Acid inhibits the reaction [1,2-Dimethylhydrazine results in increased expression of IFI35 mRNA] (PMID 22206623)
- [1,2-Dimethylhydrazine co-treated with Folic Acid] results in decreased expression of IFIT1 mRNA (PMID 22206623)
- [1,2-Dimethylhydrazine co-treated with Folic Acid] results in decreased expression of IFIT1BL1 mRNA (PMID 22206623)
- [1,2-Dimethylhydrazine co-treated with Folic Acid] results in decreased expression of IFIT3 mRNA (PMID 22206623)
- Folic Acid inhibits the reaction [1,2-Dimethylhydrazine results in increased expression of IFITM2 mRNA] (PMID 22206623)
- Folic Acid inhibits the reaction [1,2-Dimethylhydrazine results in increased expression of IFITM3 mRNA] (PMID 22206623)
- Folic Acid inhibits the reaction [1,2-Dimethylhydrazine results in increased expression of IFITM7 mRNA] (PMID 22206623)
- [1,2-Dimethylhydrazine co-treated with Folic Acid] results in decreased expression of IFRD1 mRNA (PMID 22206623)
- Folic Acid inhibits the reaction [1,2-Dimethylhydrazine results in increased expression of IFRD2 mRNA] (PMID 22206623)
- [1,2-Dimethylhydrazine co-treated with Folic Acid] results in decreased expression of IFT122 mRNA (PMID 22206623)
- Folic Acid inhibits the reaction [1,2-Dimethylhydrazine results in increased expression of IFT20 mRNA] (PMID 22206623)
- [1,2-Dimethylhydrazine co-treated with Folic Acid] results in decreased expression of IFT25 mRNA (PMID 22206623)
- [1,2-Dimethylhydrazine co-treated with Folic Acid] results in decreased expression of IFT27 mRNA (PMID 22206623)
- [1,2-Dimethylhydrazine co-treated with Folic Acid] results in decreased expression of IFT43 mRNA (PMID 22206623)
- [1,2-Dimethylhydrazine co-treated with Folic Acid] results in decreased expression of IFT46 mRNA (PMID 22206623)
- [1,2-Dimethylhydrazine co-treated with Folic Acid] results in increased expression of IFT52 mRNA (PMID 22206623)
- [1,2-Dimethylhydrazine co-treated with Folic Acid] results in increased expression of IFT80 mRNA (PMID 22206623)
- [1,2-Dimethylhydrazine co-treated with Folic Acid] results in decreased expression of IGDCC4 mRNA (PMID 22206623)
- Folic Acid inhibits the reaction [1,2-Dimethylhydrazine results in decreased expression of IGF1R mRNA] (PMID 22206623)
- [1,2-Dimethylhydrazine co-treated with Folic Acid] results in decreased expression of IGF2R mRNA (PMID 22206623)
- [NFE2L2 protein affects the susceptibility to 1,2-Dimethylhydrazine] which results in increased expression of IGF2R mRNA (PMID 26388957)
- [1,2-Dimethylhydrazine co-treated with Folic Acid] results in increased expression of IGFBP5 mRNA (PMID 22206623)
- [1,2-Dimethylhydrazine co-treated with Folic Acid] results in decreased expression of IGK-V1 mRNA (PMID 22206623)
- [1,2-Dimethylhydrazine co-treated with Folic Acid] results in decreased expression of IGKV4-53 mRNA (PMID 22206623)
- [1,2-Dimethylhydrazine co-treated with Folic Acid] results in decreased expression of IGSF8 mRNA (PMID 22206623)
- [1,2-Dimethylhydrazine co-treated with Folic Acid] results in decreased expression of IK mRNA (PMID 22206623)
- [1,2-Dimethylhydrazine co-treated with Folic Acid] results in decreased expression of IKBIP mRNA (PMID 22206623)
- Folic Acid inhibits the reaction [1,2-Dimethylhydrazine results in increased expression of IKBKB mRNA] (PMID 22206623)
- [1,2-Dimethylhydrazine co-treated with Folic Acid] results in decreased expression of IL10RB mRNA (PMID 22206623)
- Folic Acid inhibits the reaction [1,2-Dimethylhydrazine results in increased expression of IL17RC mRNA] (PMID 22206623)
- [1,2-Dimethylhydrazine co-treated with Folic Acid] results in decreased expression of IL18 mRNA (PMID 22206623)
- [1,2-Dimethylhydrazine co-treated with Folic Acid] results in decreased expression of IL1R1 mRNA (PMID 22206623)
- [1,2-Dimethylhydrazine co-treated with Folic Acid] results in increased expression of IL4I1 mRNA (PMID 22206623)
- Folic Acid inhibits the reaction [1,2-Dimethylhydrazine results in increased expression of IL4RA mRNA] (PMID 22206623)
- Folic Acid inhibits the reaction [1,2-Dimethylhydrazine results in increased expression of ILF2 mRNA] (PMID 22206623)
- [1,2-Dimethylhydrazine co-treated with Folic Acid] results in increased expression of ILF3 mRNA (PMID 22206623)
- [1,2-Dimethylhydrazine co-treated with Folic Acid] results in decreased expression of ILRUN mRNA (PMID 22206623)
- [1,2-Dimethylhydrazine co-treated with Folic Acid] results in decreased expression of IMMP1L mRNA (PMID 22206623)
- [1,2-Dimethylhydrazine co-treated with Folic Acid] results in decreased expression of IMMT mRNA (PMID 22206623)
- [1,2-Dimethylhydrazine co-treated with Folic Acid] results in decreased expression of IMPA2 mRNA (PMID 22206623)
- [1,2-Dimethylhydrazine co-treated with Folic Acid] results in decreased expression of IMPACT mRNA (PMID 22206623)
- Folic Acid inhibits the reaction [1,2-Dimethylhydrazine results in increased expression of IMPDH2 mRNA] (PMID 22206623)
- [1,2-Dimethylhydrazine co-treated with Folic Acid] results in increased expression of INAVA mRNA (PMID 22206623)
- Folic Acid inhibits the reaction [1,2-Dimethylhydrazine results in increased expression of INCENP mRNA] (PMID 22206623)
- Folic Acid inhibits the reaction [1,2-Dimethylhydrazine results in increased expression of ING1 mRNA] (PMID 22206623)
- [1,2-Dimethylhydrazine co-treated with Folic Acid] results in increased expression of ING4 mRNA (PMID 22206623)
- [1,2-Dimethylhydrazine co-treated with Folic Acid] results in decreased expression of INPP5B mRNA (PMID 22206623)
- [1,2-Dimethylhydrazine co-treated with Folic Acid] results in decreased expression of INSIG2 mRNA (PMID 22206623)
- [1,2-Dimethylhydrazine co-treated with Folic Acid] results in decreased expression of INSL6 mRNA (PMID 22206623)
- Folic Acid inhibits the reaction [1,2-Dimethylhydrazine results in increased expression of INTS1 mRNA] (PMID 22206623)
- [1,2-Dimethylhydrazine co-treated with Folic Acid] results in decreased expression of INTS11 mRNA (PMID 22206623)
- [1,2-Dimethylhydrazine co-treated with Folic Acid] results in decreased expression of INTS13 mRNA (PMID 22206623)
- [1,2-Dimethylhydrazine co-treated with Folic Acid] results in decreased expression of INTS14 mRNA (PMID 22206623)
- [1,2-Dimethylhydrazine co-treated with Folic Acid] results in increased expression of INTS6L mRNA (PMID 22206623)
- [1,2-Dimethylhydrazine co-treated with Folic Acid] results in decreased expression of INTS8 mRNA (PMID 22206623)
- [1,2-Dimethylhydrazine co-treated with Folic Acid] results in decreased expression of INTS9 mRNA (PMID 22206623)
- [1,2-Dimethylhydrazine co-treated with Folic Acid] results in increased expression of IP6K1 mRNA (PMID 22206623)
- [1,2-Dimethylhydrazine co-treated with Folic Acid] results in decreased expression of IP6K2 mRNA (PMID 22206623)
- [1,2-Dimethylhydrazine co-treated with Folic Acid] results in increased expression of IPO4 mRNA (PMID 22206623)
- Folic Acid inhibits the reaction [1,2-Dimethylhydrazine results in increased expression of IPO5 mRNA] (PMID 22206623)
- Folic Acid inhibits the reaction [1,2-Dimethylhydrazine results in decreased expression of IPO8 mRNA] (PMID 22206623)
- [1,2-Dimethylhydrazine co-treated with Folic Acid] results in increased expression of IQCE mRNA (PMID 22206623)
- [1,2-Dimethylhydrazine co-treated with Folic Acid] results in increased expression of IQCF1 mRNA (PMID 22206623)
- [1,2-Dimethylhydrazine co-treated with Folic Acid] results in decreased expression of IQGAP1 mRNA (PMID 22206623)
- Folic Acid inhibits the reaction [1,2-Dimethylhydrazine results in increased expression of IRAK1 mRNA] (PMID 22206623)
- [1,2-Dimethylhydrazine co-treated with Folic Acid] results in decreased expression of IRAK2 mRNA (PMID 22206623)
- [1,2-Dimethylhydrazine co-treated with Folic Acid] results in increased expression of IRF1 mRNA (PMID 22206623)
- [1,2-Dimethylhydrazine co-treated with Folic Acid] results in decreased expression of IRF2 mRNA (PMID 22206623)
- [1,2-Dimethylhydrazine co-treated with Folic Acid] results in decreased expression of IRF2BP2 mRNA (PMID 22206623)
- [1,2-Dimethylhydrazine co-treated with Folic Acid] results in decreased expression of IRF6 mRNA (PMID 22206623)
- Folic Acid inhibits the reaction [1,2-Dimethylhydrazine results in increased expression of IRF7 mRNA] (PMID 22206623)
- [1,2-Dimethylhydrazine co-treated with Folic Acid] results in decreased expression of IRGM1 mRNA (PMID 22206623)
- [1,2-Dimethylhydrazine co-treated with Folic Acid] results in decreased expression of IRGM2 mRNA (PMID 22206623)
- [1,2-Dimethylhydrazine co-treated with Folic Acid] results in decreased expression of ISCA1 mRNA (PMID 22206623)
- [1,2-Dimethylhydrazine co-treated with Folic Acid] results in decreased expression of ISCA2 mRNA (PMID 22206623)
- [1,2-Dimethylhydrazine co-treated with Folic Acid] results in decreased expression of ISCU mRNA (PMID 22206623)
- Folic Acid inhibits the reaction [1,2-Dimethylhydrazine results in increased expression of ISG15 mRNA] (PMID 22206623)
- [1,2-Dimethylhydrazine co-treated with Folic Acid] results in increased expression of ISLR mRNA (PMID 22206623)
- [1,2-Dimethylhydrazine co-treated with Folic Acid] results in decreased expression of ISOC1 mRNA (PMID 22206623)
- [1,2-Dimethylhydrazine co-treated with Folic Acid] results in decreased expression of IST1 mRNA (PMID 22206623)
- [1,2-Dimethylhydrazine co-treated with Folic Acid] results in decreased expression of ISX mRNA (PMID 22206623)
- [1,2-Dimethylhydrazine co-treated with Folic Acid] results in decreased expression of ISY1 mRNA (PMID 22206623)
- [1,2-Dimethylhydrazine co-treated with Folic Acid] results in decreased expression of ISYNA1 mRNA (PMID 22206623)
- [1,2-Dimethylhydrazine co-treated with Folic Acid] results in decreased expression of ITFG1 mRNA (PMID 22206623)
- [1,2-Dimethylhydrazine co-treated with Folic Acid] results in decreased expression of ITFG2 mRNA (PMID 22206623)
- [1,2-Dimethylhydrazine co-treated with Folic Acid] results in increased expression of ITGA9 mRNA (PMID 22206623)
- Folic Acid inhibits the reaction [1,2-Dimethylhydrazine results in increased expression of ITGB1 mRNA] (PMID 22206623)
- Folic Acid inhibits the reaction [1,2-Dimethylhydrazine results in increased expression of ITGB3 mRNA] (PMID 22206623)
- [1,2-Dimethylhydrazine co-treated with Folic Acid] results in decreased expression of ITGB4 mRNA (PMID 22206623)
- [1,2-Dimethylhydrazine co-treated with Folic Acid] results in decreased expression of ITGB5 mRNA (PMID 22206623)
- [1,2-Dimethylhydrazine co-treated with Folic Acid] results in decreased expression of ITLN1 mRNA (PMID 22206623)
- Folic Acid inhibits the reaction [1,2-Dimethylhydrazine results in decreased expression of ITM2A mRNA] (PMID 22206623)
- Folic Acid inhibits the reaction [1,2-Dimethylhydrazine results in increased expression of ITM2C mRNA] (PMID 22206623)
- [1,2-Dimethylhydrazine co-treated with Folic Acid] results in decreased expression of ITPA mRNA (PMID 22206623)
- Folic Acid inhibits the reaction [1,2-Dimethylhydrazine results in increased expression of ITPK1 mRNA] (PMID 22206623)
- [1,2-Dimethylhydrazine co-treated with Folic Acid] results in decreased expression of ITPKC mRNA (PMID 22206623)
- Folic Acid inhibits the reaction [1,2-Dimethylhydrazine results in decreased expression of ITPR1 mRNA] (PMID 22206623)
- Folic Acid inhibits the reaction [1,2-Dimethylhydrazine results in decreased expression of ITPR2 mRNA] (PMID 22206623)
- [1,2-Dimethylhydrazine co-treated with Folic Acid] results in decreased expression of ITPRID2 mRNA (PMID 22206623)
- [1,2-Dimethylhydrazine co-treated with Folic Acid] results in increased expression of ITSN2 mRNA (PMID 22206623)
- [1,2-Dimethylhydrazine co-treated with Folic Acid] results in decreased expression of JADE1 mRNA (PMID 22206623)
- [1,2-Dimethylhydrazine co-treated with Folic Acid] results in increased expression of JADE2 mRNA (PMID 22206623)
- [1,2-Dimethylhydrazine co-treated with Folic Acid] results in decreased expression of JAGN1 mRNA (PMID 22206623)
- Folic Acid inhibits the reaction [1,2-Dimethylhydrazine results in decreased expression of JAK2 mRNA] (PMID 22206623)
- [1,2-Dimethylhydrazine co-treated with Folic Acid] results in increased expression of JAKMIP1 mRNA (PMID 22206623)
- Folic Acid inhibits the reaction [1,2-Dimethylhydrazine results in increased expression of JAM2 mRNA] (PMID 22206623)
- [1,2-Dimethylhydrazine co-treated with Folic Acid] results in increased expression of JCAD mRNA (PMID 22206623)
- [1,2-Dimethylhydrazine co-treated with Folic Acid] results in decreased expression of JCHAIN mRNA (PMID 22206623)
- Folic Acid inhibits the reaction [1,2-Dimethylhydrazine results in increased expression of JDP2 mRNA] (PMID 22206623)
- [1,2-Dimethylhydrazine co-treated with Folic Acid] results in decreased expression of JKAMP mRNA (PMID 22206623)
- [1,2-Dimethylhydrazine co-treated with Folic Acid] results in increased expression of JMJD1C mRNA (PMID 22206623)
- Folic Acid inhibits the reaction [1,2-Dimethylhydrazine results in increased expression of JMJD6 mRNA] (PMID 22206623)
- [1,2-Dimethylhydrazine co-treated with Folic Acid] results in increased expression of JOSD1 mRNA (PMID 22206623)
- [1,2-Dimethylhydrazine co-treated with Folic Acid] results in decreased expression of JPT1 mRNA (PMID 22206623)
- [1,2-Dimethylhydrazine co-treated with Folic Acid] results in decreased expression of JTB mRNA (PMID 22206623)
- [1,2-Dimethylhydrazine co-treated with Folic Acid] results in decreased expression of JUN mRNA (PMID 22206623)
- [1,2-Dimethylhydrazine co-treated with Folic Acid] results in decreased expression of JUND mRNA (PMID 22206623)
- [1,2-Dimethylhydrazine co-treated with Folic Acid] results in decreased expression of KALRN mRNA (PMID 22206623)
- [1,2-Dimethylhydrazine co-treated with Folic Acid] results in increased expression of KANK2 mRNA (PMID 22206623)
- [1,2-Dimethylhydrazine co-treated with Folic Acid] results in decreased expression of KANK3 mRNA (PMID 22206623)
- [1,2-Dimethylhydrazine co-treated with Folic Acid] results in increased expression of KANTR mRNA (PMID 22206623)
- [1,2-Dimethylhydrazine co-treated with Folic Acid] results in decreased expression of KAT14 mRNA (PMID 22206623)
- Folic Acid inhibits the reaction [1,2-Dimethylhydrazine results in increased expression of KAT5 mRNA] (PMID 22206623)
- [1,2-Dimethylhydrazine co-treated with Folic Acid] results in decreased expression of KAT8 mRNA (PMID 22206623)
- [1,2-Dimethylhydrazine co-treated with Folic Acid] results in decreased expression of KATNA1 mRNA (PMID 22206623)
- [1,2-Dimethylhydrazine co-treated with Folic Acid] results in increased expression of KATNB1 mRNA (PMID 22206623)
- Folic Acid inhibits the reaction [1,2-Dimethylhydrazine results in decreased expression of KBTBD2 mRNA] (PMID 22206623)
- [1,2-Dimethylhydrazine co-treated with Folic Acid] results in decreased expression of KBTBD4 mRNA (PMID 22206623)
- [1,2-Dimethylhydrazine co-treated with Folic Acid] results in decreased expression of KCMF1 mRNA (PMID 22206623)
- [1,2-Dimethylhydrazine co-treated with Folic Acid] results in decreased expression of KCNE3 mRNA (PMID 22206623)
- [1,2-Dimethylhydrazine co-treated with Folic Acid] results in increased expression of KCNJ10 mRNA (PMID 22206623)
- [1,2-Dimethylhydrazine co-treated with Folic Acid] results in decreased expression of KCNK6 mRNA (PMID 22206623)
- [1,2-Dimethylhydrazine co-treated with Folic Acid] results in decreased expression of KCTD10 mRNA (PMID 22206623)
- Folic Acid inhibits the reaction [1,2-Dimethylhydrazine results in decreased expression of KCTD12 mRNA] (PMID 22206623)
- [1,2-Dimethylhydrazine co-treated with Folic Acid] results in decreased expression of KCTD13 mRNA (PMID 22206623)
- [1,2-Dimethylhydrazine co-treated with Folic Acid] results in decreased expression of KCTD17 mRNA (PMID 22206623)
- [1,2-Dimethylhydrazine co-treated with Folic Acid] results in decreased expression of KCTD2 mRNA (PMID 22206623)
- [1,2-Dimethylhydrazine co-treated with Folic Acid] results in increased expression of KCTD20 mRNA (PMID 22206623)
- Folic Acid inhibits the reaction [1,2-Dimethylhydrazine results in increased expression of KCTD3 mRNA] (PMID 22206623)
- [1,2-Dimethylhydrazine co-treated with Folic Acid] results in decreased expression of KCTD6 mRNA (PMID 22206623)
- Folic Acid inhibits the reaction [1,2-Dimethylhydrazine results in increased expression of KDELR1 mRNA] (PMID 22206623)
- [1,2-Dimethylhydrazine co-treated with Folic Acid] results in increased expression of KDM2B mRNA (PMID 22206623)
- [1,2-Dimethylhydrazine co-treated with Folic Acid] results in decreased expression of KDM4A mRNA (PMID 22206623)
- [1,2-Dimethylhydrazine co-treated with Folic Acid] results in increased expression of KDM4B mRNA (PMID 22206623)
- Folic Acid inhibits the reaction [1,2-Dimethylhydrazine results in decreased expression of KDM4C mRNA] (PMID 22206623)
- [1,2-Dimethylhydrazine co-treated with Folic Acid] results in increased expression of KDM5B mRNA (PMID 22206623)
- [1,2-Dimethylhydrazine co-treated with Folic Acid] results in decreased expression of KDM5C mRNA (PMID 22206623)
- [1,2-Dimethylhydrazine co-treated with Folic Acid] results in decreased expression of KDR mRNA (PMID 22206623)
- [1,2-Dimethylhydrazine co-treated with Folic Acid] results in decreased expression of KEAP1 mRNA (PMID 22206623)
- [1,2-Dimethylhydrazine co-treated with Folic Acid] results in increased expression of KHDRBS1 mRNA (PMID 22206623)
- Folic Acid inhibits the reaction [1,2-Dimethylhydrazine results in decreased expression of KIF16B mRNA] (PMID 22206623)
- [1,2-Dimethylhydrazine co-treated with Folic Acid] results in increased expression of KIF1B mRNA (PMID 22206623)
- [1,2-Dimethylhydrazine co-treated with Folic Acid] results in decreased expression of KIF21A mRNA (PMID 22206623)
- [1,2-Dimethylhydrazine co-treated with Folic Acid] results in decreased expression of KIF22 mRNA (PMID 22206623)
- [1,2-Dimethylhydrazine co-treated with Folic Acid] results in increased expression of KIF5A mRNA (PMID 22206623)
- Folic Acid inhibits the reaction [1,2-Dimethylhydrazine results in decreased expression of KIF5C mRNA] (PMID 22206623)
- [1,2-Dimethylhydrazine co-treated with Folic Acid] results in increased expression of KIFAP3 mRNA (PMID 22206623)
- [1,2-Dimethylhydrazine co-treated with Folic Acid] results in decreased expression of KIFBP mRNA (PMID 22206623)
- [1,2-Dimethylhydrazine co-treated with Folic Acid] results in decreased expression of KIN mRNA (PMID 22206623)
- [1,2-Dimethylhydrazine co-treated with Folic Acid] results in decreased expression of KIRREL1 mRNA (PMID 22206623)
- [1,2-Dimethylhydrazine co-treated with Folic Acid] results in decreased expression of KIZ mRNA (PMID 22206623)
- Folic Acid inhibits the reaction [1,2-Dimethylhydrazine results in increased expression of KLC1 mRNA] (PMID 22206623)
- Folic Acid inhibits the reaction [1,2-Dimethylhydrazine results in decreased expression of KLC2 mRNA] (PMID 22206623)
- [1,2-Dimethylhydrazine co-treated with Folic Acid] results in decreased expression of KLC4 mRNA (PMID 22206623)
- [1,2-Dimethylhydrazine co-treated with Folic Acid] results in decreased expression of KLF10 mRNA (PMID 22206623)
- Folic Acid inhibits the reaction [1,2-Dimethylhydrazine results in increased expression of KLF13 mRNA] (PMID 22206623)
- [1,2-Dimethylhydrazine co-treated with Folic Acid] results in decreased expression of KLF16 mRNA (PMID 22206623)
- [1,2-Dimethylhydrazine co-treated with Folic Acid] results in decreased expression of KLF17 mRNA (PMID 22206623)
- [1,2-Dimethylhydrazine co-treated with Folic Acid] results in increased expression of KLF2 mRNA (PMID 22206623)
- [1,2-Dimethylhydrazine co-treated with Folic Acid] results in decreased expression of KLF4 mRNA (PMID 22206623)
- [1,2-Dimethylhydrazine co-treated with Folic Acid] results in decreased expression of KLF5 mRNA (PMID 22206623)
- [1,2-Dimethylhydrazine co-treated with Folic Acid] results in increased expression of KLHDC10 mRNA (PMID 22206623)
- Folic Acid inhibits the reaction [1,2-Dimethylhydrazine results in increased expression of KLHDC2 mRNA] (PMID 22206623)
- [1,2-Dimethylhydrazine co-treated with Folic Acid] results in decreased expression of KLHDC3 mRNA (PMID 22206623)
- [1,2-Dimethylhydrazine co-treated with Folic Acid] results in increased expression of KLHL12 mRNA (PMID 22206623)
- Folic Acid inhibits the reaction [1,2-Dimethylhydrazine results in decreased expression of KLHL13 mRNA] (PMID 22206623)
- [1,2-Dimethylhydrazine co-treated with Folic Acid] results in decreased expression of KLHL17 mRNA (PMID 22206623)
- [1,2-Dimethylhydrazine co-treated with Folic Acid] results in increased expression of KLHL18 mRNA (PMID 22206623)
- [1,2-Dimethylhydrazine co-treated with Folic Acid] results in decreased expression of KLHL21 mRNA (PMID 22206623)
- [1,2-Dimethylhydrazine co-treated with Folic Acid] results in decreased expression of KLHL5 mRNA (PMID 22206623)
- [1,2-Dimethylhydrazine co-treated with Folic Acid] results in increased expression of KLHL9 mRNA (PMID 22206623)
- [1,2-Dimethylhydrazine co-treated with Folic Acid] results in decreased expression of KLK1 mRNA (PMID 22206623)
- [1,2-Dimethylhydrazine co-treated with Folic Acid] results in decreased expression of KLK1B4 mRNA (PMID 22206623)
- [1,2-Dimethylhydrazine co-treated with Folic Acid] results in decreased expression of KLK1B8 mRNA (PMID 22206623)
- [1,2-Dimethylhydrazine co-treated with Folic Acid] results in increased expression of KMT2B mRNA (PMID 22206623)
- [1,2-Dimethylhydrazine co-treated with Folic Acid] results in increased expression of KMT2C mRNA (PMID 22206623)
- [1,2-Dimethylhydrazine co-treated with Folic Acid] results in decreased expression of KMT5A mRNA (PMID 22206623)
- [1,2-Dimethylhydrazine co-treated with Folic Acid] results in increased expression of KMT5C mRNA (PMID 22206623)
- [1,2-Dimethylhydrazine co-treated with Folic Acid] results in decreased expression of KPNA1 mRNA (PMID 22206623)
- Folic Acid inhibits the reaction [1,2-Dimethylhydrazine results in increased expression of KPNA2 mRNA] (PMID 22206623)
- [1,2-Dimethylhydrazine co-treated with Folic Acid] results in increased expression of KPNA6 mRNA (PMID 22206623)
- [1,2-Dimethylhydrazine co-treated with Folic Acid] results in decreased expression of KRAS mRNA (PMID 22206623)
- [1,2-Dimethylhydrazine co-treated with Folic Acid] results in decreased expression of KRCC1 mRNA (PMID 22206623)
- [1,2-Dimethylhydrazine co-treated with Folic Acid] results in increased expression of KRI1 mRNA (PMID 22206623)
- [1,2-Dimethylhydrazine co-treated with Folic Acid] results in decreased expression of KRR1 mRNA (PMID 22206623)
- Folic Acid inhibits the reaction [1,2-Dimethylhydrazine results in increased expression of KRT17 mRNA] (PMID 22206623)
- [1,2-Dimethylhydrazine co-treated with Folic Acid] results in decreased expression of KRT18 mRNA (PMID 22206623)
- [1,2-Dimethylhydrazine co-treated with Folic Acid] results in decreased expression of KRT19 mRNA (PMID 22206623)
- Folic Acid inhibits the reaction [1,2-Dimethylhydrazine results in increased expression of KRT7 mRNA] (PMID 22206623)
- [1,2-Dimethylhydrazine co-treated with Folic Acid] results in decreased expression of KRT8 mRNA (PMID 22206623)
- Folic Acid inhibits the reaction [1,2-Dimethylhydrazine results in decreased expression of KRTAP5-4 mRNA] (PMID 22206623)
- [1,2-Dimethylhydrazine co-treated with Folic Acid] results in decreased expression of KRTCAP2 mRNA (PMID 22206623)
- [1,2-Dimethylhydrazine co-treated with Folic Acid] results in decreased expression of KRTCAP3 mRNA (PMID 22206623)
- [1,2-Dimethylhydrazine co-treated with Folic Acid] results in increased expression of KSR2 mRNA (PMID 22206623)
- Folic Acid inhibits the reaction [1,2-Dimethylhydrazine results in increased expression of KTI12 mRNA] (PMID 22206623)
- [1,2-Dimethylhydrazine co-treated with Folic Acid] results in decreased expression of KTN1 mRNA (PMID 22206623)
- [1,2-Dimethylhydrazine co-treated with Folic Acid] results in decreased expression of KYAT3 mRNA (PMID 22206623)
- [1,2-Dimethylhydrazine co-treated with Folic Acid] results in decreased expression of LAGE3 mRNA (PMID 22206623)
- Folic Acid inhibits the reaction [1,2-Dimethylhydrazine results in increased expression of LAMA3 mRNA] (PMID 22206623)
- [1,2-Dimethylhydrazine co-treated with Folic Acid] results in increased expression of LAMA5 mRNA (PMID 22206623)
- Folic Acid inhibits the reaction [1,2-Dimethylhydrazine results in decreased expression of LAMP1 mRNA] (PMID 22206623)
- [1,2-Dimethylhydrazine co-treated with Folic Acid] results in decreased expression of LAMP2 mRNA (PMID 22206623)
- [1,2-Dimethylhydrazine co-treated with Folic Acid] results in decreased expression of LAMTOR2 mRNA (PMID 22206623)
- [1,2-Dimethylhydrazine co-treated with Folic Acid] results in decreased expression of LAMTOR3 mRNA (PMID 22206623)
- [1,2-Dimethylhydrazine co-treated with Folic Acid] results in decreased expression of LAMTOR4 mRNA (PMID 22206623)
- [1,2-Dimethylhydrazine co-treated with Folic Acid] results in decreased expression of LAMTOR5 mRNA (PMID 22206623)
- [1,2-Dimethylhydrazine co-treated with Folic Acid] results in increased expression of LANCL1 mRNA (PMID 22206623)
- [1,2-Dimethylhydrazine co-treated with Folic Acid] results in decreased expression of LAP3 mRNA (PMID 22206623)
- [1,2-Dimethylhydrazine co-treated with Folic Acid] results in decreased expression of LAPTM4A mRNA (PMID 22206623)
- [1,2-Dimethylhydrazine co-treated with Folic Acid] results in decreased expression of LAPTM4B mRNA (PMID 22206623)
- [1,2-Dimethylhydrazine co-treated with Folic Acid] results in decreased expression of LARGE2 mRNA (PMID 22206623)
- [1,2-Dimethylhydrazine co-treated with Folic Acid] results in decreased expression of LARP1B mRNA (PMID 22206623)
- [1,2-Dimethylhydrazine co-treated with Folic Acid] results in increased expression of LARP4B mRNA (PMID 22206623)
- Folic Acid inhibits the reaction [1,2-Dimethylhydrazine results in increased expression of LARP7 mRNA] (PMID 22206623)
- [1,2-Dimethylhydrazine co-treated with Folic Acid] results in decreased expression of LASP1 mRNA (PMID 22206623)
- [1,2-Dimethylhydrazine co-treated with Folic Acid] results in decreased expression of LBR mRNA (PMID 22206623)
- [1,2-Dimethylhydrazine co-treated with Folic Acid] results in increased expression of LBX2 mRNA (PMID 22206623)
- Folic Acid inhibits the reaction [1,2-Dimethylhydrazine results in decreased expression of LCE1B mRNA] (PMID 22206623)
- Folic Acid inhibits the reaction [1,2-Dimethylhydrazine results in increased expression of LCMT1 mRNA] (PMID 22206623)
- [1,2-Dimethylhydrazine co-treated with Folic Acid] results in decreased expression of LDAF1 mRNA (PMID 22206623)
- [1,2-Dimethylhydrazine co-treated with Folic Acid] results in decreased expression of LDAH mRNA (PMID 22206623)
- [1,2-Dimethylhydrazine co-treated with Folic Acid] results in decreased expression of LDLR mRNA (PMID 22206623)
- Folic Acid inhibits the reaction [1,2-Dimethylhydrazine results in increased expression of LENG1 mRNA] (PMID 22206623)
- [1,2-Dimethylhydrazine co-treated with Folic Acid] results in decreased expression of LGALS3BP mRNA (PMID 22206623)
- Folic Acid inhibits the reaction [1,2-Dimethylhydrazine results in increased expression of LGALS9 mRNA] (PMID 22206623)
- [1,2-Dimethylhydrazine co-treated with Folic Acid] results in decreased expression of LGALSL mRNA (PMID 22206623)
- Folic Acid inhibits the reaction [1,2-Dimethylhydrazine results in decreased expression of LHFPL4 mRNA] (PMID 22206623)
- [1,2-Dimethylhydrazine co-treated with Folic Acid] results in decreased expression of LHPP mRNA (PMID 22206623)
- [1,2-Dimethylhydrazine co-treated with Folic Acid] results in decreased expression of LIG1 mRNA (PMID 22206623)
- [1,2-Dimethylhydrazine co-treated with Folic Acid] results in decreased expression of LIMD1 mRNA (PMID 22206623)
- Folic Acid inhibits the reaction [1,2-Dimethylhydrazine results in increased expression of LIMK1 mRNA] (PMID 22206623)
